Pathway figure: HFPN model of extended center metabolism pathway in E
Paper: Identification of key regulators in glycogen utilization in E. coli based on the simulations from a hybrid functional Petri net model. Zhongyuan Tian, et al. BMC Syst Biol. 2013;7(Suppl 6):S1-S1. PMC4029488, Figure 2
Automatic matches of the figure's words to Homo sapiens gene names (unchecked): GIP, POLE, PTS, HPR, PGP

Caption: A HFPN model of extended center metabolism pathway in E. coli. This model includes three major parts: glycolysis and pentose phosphate pathway part, PTS part and glycogen metabolism pathway part, and they are bordered by light green lines respectively. Cyan border and D marked transitions are degradation or dilution processes of their connected metabolites or enzymes. Black border components are of the three major parts. Red border components are of regulatory mechanisms, in which transition ptsG and ptsHIcrr represent PTS genes expression process; G_cAMP is the process of PEIIAGlc activating cAMP production; Dimer is the process of EI dimerization; k is the parameter controlling the whole PTS reaction speed; Location is of the molecular subcellular localization regulation mechanism; (P)HPr::GlgP represent the process of the binding of (P)HPr::GlgP catalyzing glycogen decomposition. This is the snapshot of main part of our HFPN model, other components can be found in Additional files in URL [].
